# Coagulation factor VIIa complex
Organism: Homo sapiens
Complex Portal accession: CPX-6211
Also called: FVIIa complex; FVII complex; Coagulation factor 7 complex
Assembly: Heterodimer

Part of the extrinsic blood coagulation pathway (tissue factor pathway) whose formation in the plasma membrane initiates the blood coagulation process by initiating the cell-surface assembly and propagation of the coagulation protease cascade. Forms factor VIIa-TF complex (CPX-2808) that activates coagulation factors IX (P00740) and X (P00742) by limited proteolysis to form active factors IXa (CPX-4945) and Xa (CPX-6215). The coagulation pathway is terminated when fibrinogen is cleaved to fibrin which in turn polymerizes to produce a clot. Its zymogen form is activated by selective cleavage of Arg-|-Ile bonds to form active factor VIIa. Activation is triggered by trauma and minor proteolysis by thrombin (CPX-6222), factor Xa (CPX-6215), factor XIa (CPX-6205) and factor XIIa (CPX-6209). Also constitutively activated at very low levels. Inhibited by complex formation with TFPI (P10646/P48307) and factor Xa.

Properties: Factor VII zymogen is cleaved into a light and a heavy chain, both of which interact with the tissue factor to form the ternary complex, CPX-2808.

Gene Ontology: calcium ion binding (GO:0005509); protein-containing complex (GO:0032991); blood coagulation, extrinsic pathway (GO:0007598); zymogen activation (GO:0031638); extracellular space (GO:0005615)

Components:
- F7 processed chain (Coagulation factor VII, UniProt P08709-PRO_0000027730), 1 copy
- F7 processed chain (Coagulation factor VII, UniProt P08709-PRO_0000027731), 1 copy

Disease: Congenital factor VII deficiency [MONDO:0009211]: FVII deficiency is a rare hereditary hemorrhagic disease caused by the diminution or absence of this coagulation factor. Pathologically related to hemophilia.
Reactome: R-HSA-140751, R-HSA-140733
PDB structures: 1w8b, 5l2y, 4nga, 5l2z, 1cvw, 5pac, 5paa, 1w7x, 4x8v, 4x8t, 4x8u, 5pa8, 5pa9, 4na9, 5tqe, 5pae, 5pab, 5tqg, 5pb1, 1qfk, 5pb2, 5pb0, 5tqf, 5pb4, 5pav, 5paw, 1kli, 5pb5, 5pb6, 5pb3, 5pax, 5u6j, 4jyu, 4jyv, 5pay, 1klj, 5pao, 5i46, 4ish, 4isi, 5paq, 5pas, 4yt7, 5pau, 5par, 5pan, 1ygc, 5pak, 5pai, 5paf, 5pag, 5pat, 5paj, 2bz6, 5l30, 4x8s, 4zxx, 4yt6, 5pam, 4zxy, 4jzf, 4jzd, 4jze, 4ng9
Evidence: physical interaction evidence used in manual assertion (ECO:0000353); wwpdb:5tqg
References: PMID 28105277, PMID 12524220